Organism: Homo sapiens
Location: Nucleus speckle
General function: Involved in DNA binding
Specific function: Binds cAMP regulatory element DNA sequence. May play a role in RNA splicing
Domains: LUC7 (PF03194)

Associated metabolites:
Cyclic AMP

References:
PMID 14702039, PMID 15489334, PMID 19608861, PMID 18669648, PMID 19690332, PMID 17081983, PMID 19413330, PMID 17525332, PMID 19574390, PMID 10631324, PMID 16462885, PMID 10754390, PMID 12565863, PMID 18663000

Protein: Luc7-like protein 3 (gene LUC7L3, UniProt O95232, HMDBP08123, locus 17q21.33); also called CRE-associated protein 1, CREAP-1, Cisplatin resistance-associated-overexpressed protein, Luc7A, Okadaic acid-inducible phosphoprotein OA48-18, cAMP regulatory element-associated protein 1